A drug group

[Class]
- Antibacterial
- DG01710  beta-Lactam antibiotic
- DG01713  Penicillin skeleton group
- DG01487  Clavam
- DG01479  beta-Lactamase inhibitor

This drug group is Clavulanic acid.
KEGG drug group DG01261

[Members]
- D07711  Clavulanic acid (INN)
- D02370  Clavulanate potassium (JP18/USP)
